Predicted human protein complexes, hu.MAP 2.0, confidence level 3 of 5 (1 is the highest)

Complex 00277: ARNT2, SIM1, SIM2
Complex 00305: ALDH6A1, ALDH2, PEPD, ME2
Complex 00328: KIAA0753, CCDC138, SSX2IP, CEP131, CEP20, CSPP1, PIBF1, OFD1
Complex 00358: GRPEL1, HSPA9, PCBP2
Complex 00383: NSMCE4A, NSMCE3, NSMCE2, NSMCE1, SMC6, SMC5
Complex 00398: STXBP1, STX11
Complex 00402: TBC1D30, SCHIP1, EURL, SCOC, FEZ2
Complex 00417: DHRS9, CHIC2
Complex 00446: CEBPZ, NOC2L, NOP53
Complex 00456: SIKE1, KIF2B
Complex 00457: RNASEH2C, DNAJC7, BAG2
Complex 00460: DIXDC1, CCSER2, DISC1, NDEL1, NDE1
Complex 00465: MRTO4, RRP15, NOP2
Complex 00476: HDLBP, MOV10, UPF1
Complex 00503: DEPDC5, NPRL2, BMT2
Complex 00504: NUDT21, YWHAH, P4HA2, YWHAZ, YWHAG, YWHAB, P4HB
Complex 00509: PPFIA1, NF2
Complex 00510: SUDS3, TERT
Complex 00520: ERLIN2, ERLIN1
Complex 00535: PGM2L1, PPIA
Complex 00537: EBNA1BP2, HP1BP3, GTPBP4, SURF6, RRP15, RBM28, DDX24, RBM34, DKC1, RPF2, PUM3, NIFK, NOP2, NIP7, RRS1
Complex 00538: TSPAN2, SNX13
Complex 00556: IGF2BP2, IGF2BP1
Complex 00570: ADSS1, DSTN
Complex 00574: HP1BP3, DDX27, DDX31, SURF6, RRP15, RBM28, RBM34, PUM3, PWP1, RRP8, NIP7
Complex 00585: MORF4L1, MRFAP1, KDM5A, PALB2, EMSY
Complex 00601: EIF2A, PA2G4
Complex 00620: PUM3, PWP1
Complex 00630: RANBP10, RANBP9, RMND5A, MKLN1, YPEL5, WDR26, ARMC8, GID4, MAEA, GID8
Complex 00632: PSME3IP1, FBXL19, RSRP1, PSME3, ZBTB9
Complex 00635: CDC20, BUB1B
Complex 00636: PPP2R3A, ZNF580, SFRP4, LIMD1, LPP
Complex 00642: PSMA5, PSMB9, PSMB1, PSMA1, FBXO7, PSMB4, PSMB5, PSMB3, PSME4, PSMB6, PSMA3, PSMA2, PSMB8, PSMA4, PSMB2, PSMB7, PSMA8, PSMA7, PSME2, PSMA6, PSME1, POMP
Complex 00661: ORM1, ORM2
Complex 00662: CELF1, QKI
Complex 00665: ANKRD28, PPP6R3, PPP6C
Complex 00672: RPP30, RPP38, NEPRO, POP4
Complex 00697: AKR1C2, ZFP1
Complex 00707: DDX17, DHX15, EEF2
Complex 00724: YWHAB, CCAR1, YWHAZ